GALK2 (Homo sapiens): relations recorded in HumanCyc
Pathway Commons derived these pairs by rule from the database's reactions. Any PMIDs belong to those reactions, and may not test the pair.

GALK2 catalyses a step that precedes the step catalysed by AMDHD2.
GALK2 controls consumption of N-acetyl-D-galactosamine.
GALK2 controls production of N-acetyl-D-galactosamine 6-phosphate(2-); N-acetyl-alpha-D-galactosamine 1-phosphate(2-).